One subsystem of Published model iCR744, a genome-scale metabolic model of an organism that the file does not name: 20 reactions and 21 genes.
The model file names no subsystems; reactions are grouped by the subsystem or pathway that their identifiers have in BiGG, VMH, KEGG or MetaCyc, so a group may be only a fragment of its pathway.

reaction | equation | compartment | EC | gene rule | PMID
Aspartyl-tRNA synthetase | asp-L + atp + trnaasp -> amp + asptrna + ppi | cytoplasm | 6.1.1.12, 6.1.1.23 | Rfer_1297 | -
Alanyl-tRNA synthetase | ala-L + atp + trnaala -> alatrna + amp + ppi | cytoplasm | 6.1.1.7 | Rfer_0590 | -
Arginyl-tRNA synthetase | arg-L + atp + trnaarg -> amp + argtrna + ppi | cytoplasm | 6.1.1.19 | Rfer_0773 | -
Glutaminyl-tRNA synthetase | atp + gln-L + trnagln -> amp + glntrna + ppi | cytoplasm | 6.1.1.18 | Rfer_1823 | -
Tryptophanyl-tRNA synthetase | atp + trnatrp + trp-L -> amp + ppi + trptrna | cytoplasm | 6.1.1.2 | Rfer_3240 | -
Tyrosyl-tRNA synthetase | atp + trnatyr + tyr-L -> amp + ppi + tyrtrna | cytoplasm | 6.1.1.1 | Rfer_0728 | -
Asparaginyl-tRNA synthetase | asn-L + atp + trnaasn -> amp + asntrna + ppi | cytoplasm | 6.1.1.22 | - | -
Cysteinyl-tRNA synthetase | atp + cys-L + trnacys -> amp + cystrna + ppi | cytoplasm | 6.1.1.15, 6.1.1.16 | Rfer_1349 | -
Glycyl-tRNA synthetase | atp + gly + trnagly -> amp + glytrna + ppi | cytoplasm | 6.1.1.14 | Rfer_3696 and Rfer_3695 | -
Seryl-tRNA synthetase | atp + ser-L + trnaser -> amp + ppi + sertrna | cytoplasm | 6.1.1.11 | Rfer_3243 | -
Histidyl-tRNA synthetase | atp + his-L + trnahis -> amp + histrna + ppi | cytoplasm | 6.1.1.21 | Rfer_2306 | -
Methionyl-tRNA synthetase | atp + met-L + trnamet -> amp + mettrna + ppi | cytoplasm | 6.1.1.10 | Rfer_3275 | -
Methionyl-tRNA formyltransferase | 10fthf + mettrna -> fmettrna + thf | cytoplasm | 2.1.2.9 | Rfer_3859 | -
Prolyl-tRNA synthetase | atp + pro-L + trnapro -> amp + ppi + protrna | cytoplasm | 6.1.1.15 | Rfer_1274 | -
Lysyl-tRNA synthetase | atp + lys-L + trnalys -> amp + lystrna + ppi | cytoplasm | 6.1.1.6 | Rfer_1784 | -
Threonyl-tRNA synthetase | atp + thr-L + trnathr -> amp + ppi + thrtrna | cytoplasm | 6.1.1.3 | Rfer_1336 | -
Phenylalanyl-tRNA synthetase | atp + phe-L + trnaphe -> amp + phetrna + ppi | cytoplasm | 6.1.1.20 | Rfer_1340 and Rfer_1341 | -
Isoleucyl-tRNA synthetase | atp + ile-L + trnaile -> amp + iletrna + ppi | cytoplasm | 6.1.1.5 | Rfer_1432 | -
Leucyl-tRNA synthetase | atp + leu-L + trnaleu -> amp + leutrna + ppi | cytoplasm | 6.1.1.4 | Rfer_0758 | -
Valyl-tRNA synthetase | atp + trnaval + val-L -> amp + ppi + valtrna | cytoplasm | 6.1.1.9 | Rfer_2376 | -

Subsystem: tRNA charging